PAFAH1B1: innate immunity interactions
Curated in InnateDB. Organism: Homo sapiens.

ISG15 interacts with PAFAH1B1 (physical association). affinity chromatography technology, PMID 16009940; unspecified method, epithelial cell, cervical cancer cell line, PMID 16009940